Importin-9 (gene IPO9, UniProt Q96P70, HMDBP08469, locus 1q32.1); also called Imp9, Ran-binding protein 9, RanBP9

Organism: Homo sapiens
Location: Nucleus; Cytoplasm
General function: Involved in binding
Specific function: Functions in nuclear protein import as nuclear transport receptor. Serves as receptor for nuclear localization signals (NLS) in cargo substrates. Is thought to mediate docking of the importin/substrate complex to the nuclear pore complex (NPC) through binding to nucleoporin and the complex is subsequently translocated through the pore by an energy requiring, Ran- dependent mechanism. At the nucleoplasmic side of the NPC, Ran binds to the importin, the importin/substrate complex dissociates and importin is re-exported from the nucleus to the cytoplasm where GTP hydrolysis releases Ran. The directionality of nuclear import is thought to be conferred by an asymmetric distribution of the GTP- and GDP-bound forms of Ran between the cytoplasm and nucleus. Mediates the nuclear import of H2B histone, RPS7 and RPL18A. Prevents the cytoplasmic aggregation of RPS7 and RPL18A by shielding exposed basic domains. May also import H2A, H3, H4 histones, RPL4 and RPL6
Domains: IBN_N (PF03810)

Associated metabolites:
Guanosine triphosphate

Gene Ontology:
Function: protein transporter activity; substrate-specific transporter activity; transporter activity; binding
Process: intracellular protein transport; protein transport; transport; establishment of localization

References:
PMID 14702039, PMID 15489334, PMID 16710414, PMID 19413330, PMID 17974005, PMID 11042152, PMID 10574461, PMID 11823430, PMID 12670497